SFTPD: innate immunity interactions
Curated in InnateDB. Organism: Homo sapiens.

Cleavage reaction involving ELANE and SFTPD (cleavage reaction; ELANE as enzyme, SFTPD as enzyme target). enzymatic study, PMID 22860023
Cleavage reaction involving MMP9 and SFTPD (cleavage reaction; MMP9 as enzyme, SFTPD as enzyme target). enzymatic study, PMID 22860023
Complex of 3 interactors (physical association). affinity chromatography technology, PMID 18990700
DEFB103A physically interacts with SFTPD (physical interaction). surface plasmon resonance array, PMID 22418431
LY96 interacts with SFTPD (physical association). anti tag coimmunoprecipitation, PMID 18991397; pull down, PMID 18991397; surface plasmon resonance, PMID 18991397
MPO interacts with SFTPD (physical association). pull down, mature neutrophil, peripheral blood, PMID 21204009
SFTPD physically interacts with DMBT1 (physical interaction). pull down, PMID 10101009; pull down, PMID 9153228; solid phase assay, PMID 9153228
SFTPD physically interacts with TLR4 (physical interaction). solid phase assay, PMID 16834340
TLR2 physically interacts with SFTPD (physical interaction). solid phase assay, PMID 16834340